An enzyme class
Reactions measured:
- H+ + NADPH + O2 + (4R)-Dihydrocarvone <-> H2O + NADP+ + (4R,7R)-4-Isopropenyl-7-methyl-2-oxo-oxepanone
- H+ + NADPH + O2 + (1R,4S)-1-Hydroxy-2-oxolimonene <-> H2O + NADP+ + 3-Isopropenyl-6-oxoheptanoate
- H+ + NADPH + O2 + (1S,4R)-1-Hydroxy-2-oxolimonene <-> H2O + NADP+ + 3-Isopropenyl-6-oxoheptanoate
- H+ + NADPH + O2 + (1R,4S)-Menthone <-> H2O + NADP+ + (4R,7S)-7-Isopropyl-4-methyl-2-oxo-oxepanone
- H+ + NADPH + O2 + (1S,4R)-Menthone <-> H2O + NADP+ + (4S,7R)-7-Isopropyl-4-methyl-2-oxo-oxepanone

EC 1.14.13.105, monocyclic monoterpene ketone monooxygenase (SABIO-RK enzyme)
Other names: (-)-menthone,NADPH:oxygen oxidoreductase; 1-hydroxy-2-oxolimonene 1,2-monooxygenase; dihydrocarvone 1,2-monooxygenase; MMKMO
Class: Oxidoreductases > Acting on paired donors with incorporation of molecular oxygen > With NADH or NADPH as one donor, and incorporation of one atom of oxygen